1-Alkyl-sn-glycero-3-phosphate (cpd12438) in ModelSEED biochemistry

formula C3H6O6PR, charge -2, mass 171.0; SMILES *OC[C@@H](O)COP(=O)([O-])[O-]

Synonyms: 1-Alkyl-sn-glycerol 3-phosphate; 1-O-Alkyl-sn-glycerol 3-phosphate

KEGG C03968

Formed in:
- ATP + 1-Alkyl-sn-glycerol <=> ADP + H+ + 1-Alkyl-sn-glycero-3-phosphate (rxn06601, EC 2.7.1.93)
- H2O + 1-Alkyl-sn-glycero-3-phosphoethanolamine <=> H+ + Aminoethanol + 1-Alkyl-sn-glycero-3-phosphate (rxn06665, EC 3.1.4.39)
Consumed in:
- Acetyl-CoA + 1-Alkyl-sn-glycero-3-phosphate <=> CoA + 2-Acetyl-1-alkyl-sn-glycero-3-phosphate (rxn06386, EC 2.3.1.105)
- NADP + 1-Alkyl-sn-glycero-3-phosphate <=> NADPH + H+ + O-Alkylglycerone phosphate (rxn06663, EC 1.1.1.101)
- Acyl-CoA + 1-Alkyl-sn-glycero-3-phosphate <=> CoA + 2-Acyl-1-alkyl-sn-glycero-3-phosphate (rxn06664, EC 2.3.1.-)